March6: innate immunity interactions
Curated in InnateDB. Organism: Mus musculus.

Complex of 291 interactors (physical association; G3bp1 rna, Mug1 rna, Sepsecs rna, Kif24 rna, Rtn3 rna, Tmem210 rna, Bpifb5 rna, Bcas1 rna, Mamld1 rna, 4933411K16Rik rna, Mfge8 rna, Tead3 rna, Cope rna, P4htm rna, Dnttip1 rna, Rab11fip2 rna, Dnajc10 rna, Src rna, Fbxo28 rna, Fstl4 rna, Mrpl15 rna, Zc3h10 rna, Mob3b rna, Mt4 rna, Bdkrb1 rna, Hmox1 rna, 6030452D12Rik rna, Ubr3 rna, Ikbke rna, Ctnna1 rna, Dcaf7 rna, Kndc1 rna, Camk1g rna, Dcaf5 rna, Hira rna, Ranbp2 rna, Kpnb1 rna, Mink1 rna, BC025446 rna, 1700019G17Rik rna, Ddx17 rna, Taar9 rna, Pgf rna, Mapk8ip2 rna, Rps2 rna, Slc25a4 rna, Chid1 rna, Slc25a1 rna, Pycrl rna, Tmprss3 rna, Gm6460 rna, Draxin rna, Tnxb rna, Fus rna, Rangap1 rna, Stk17b rna, Gtpbp6 rna, Fgfr4 rna, Miox rna, 2310061C15Rik rna, Tnrc6c rna, Nlrc5 rna, Epn1 rna, Dlst rna, Neu1 rna, Asb13 rna, Rere rna, Luc7l2 rna, Srsf1 rna, Ccnc rna, Ebf4 rna, Chd4 rna, Mknk2 rna, Hadh rna, Scarf2 rna, 2310036O22Rik rna, Acsf2 rna, Cxcr4 rna, Ddi2 rna, Mtch2 rna, Zfp692 rna, Ifngr2 rna, March6 rna, Rundc3a rna, Snhg3 rna, Kpna2 rna, Sox15 rna, BC005537 rna, Hdac10 rna, Pcsk7 rna, Npm3 rna, Pfkl rna, Gabarap rna, Serpina10 rna, Ddx51 rna, Sdk2 rna, Csnk1g2 rna, Pi4ka rna, Rnf115 rna, Sumo3 rna, Gnpat rna, Masp2 rna, Tbrg4 rna, Vamp2 rna, Sdf2l1 rna, Alg9 rna, Cth rna, Parvg rna, Tssk5 rna, Sh3rf1 rna, Zranb2 rna, Sec24c rna, Recql5 rna, Psmd6 rna, Parl rna, Rsl24d1 rna, Rnf5 rna, Mdn1 rna, Rab4b rna, Rexo1 rna, Thumpd3 rna, Atp13a2 rna, Pou2af1 rna, Timm23 rna, Chd3 rna, Tmbim6 rna, Ifrd2 rna, Srsf5 rna, Gnas rna, Smg5 rna, Hnrnpab rna, Mal rna, Pex19 rna, Srpr rna, Rnf4 rna, Olfr1163 rna, Traf2 rna, Bap1 rna, Aspa rna, Shisa5 rna, Acaca rna, Ddx50 rna, Olfr684 rna, Rbx1 rna, Coq6 rna, Dtnb rna, Eif4g1 rna, Morc2a rna, Opn5 rna, Anapc2 rna, Lrrc33 rna, Rabggtb rna, Pdia6 rna, Tcf3 rna, Glt8d1 rna, Wdr61 rna, Inhbb rna, Adnp2 rna, Ilf3 rna, Ubp1 rna, Ranbp3 rna, R3hdm1 rna, Mcm7 rna, Xrn2 rna, Hiat1 rna, Mcm4 rna, Pa2g4 rna, P2rx4 rna, Dand5 rna, Slc29a1 rna, Elovl1 rna, Ccna2 rna, Rbm38 rna, Dtymk rna, Appbp2 rna, ORF61 rna, Mef2d rna, Mkrn1 rna, Tkt rna, Ddx49 rna, Dgkz rna, Amy1 rna, Nat10 rna, Ankzf1 rna, Cabin1 rna, Ptp4a2 rna, Lactb2 rna, Pml rna, Imp3 rna, Polr2d rna, Bst2 rna, Emd rna, 2010204K13Rik rna, D4Wsu53e rna, Lrrc71 rna, Rcl1 rna, Arhgap23 rna, Ahcy rna, Bhlhe40 rna, Cyb5r1 rna, Bag3 rna, Ivns1abp rna, Lphn1 rna, Ak2 rna, Spcs3 rna, Tug1 rna, Nedd8 rna, B4galt1 rna, Pitpnm2 rna, 2410001C21Rik rna, Actc1 rna, Rasal1 rna, Rnf123 rna, TDPOZ1 rna, 1300001I01Rik rna, Xrcc6bp1 rna, Rer1 rna, Cyb5b rna, Pcnp rna, Stmn1 rna, Nup62 rna, Gna11 rna, Ncapd2 rna, Dpp7 rna, Vipas39 rna, Arfgap1 rna, Cd72 rna, Mll2 rna, Klhdc2 rna, Mll3 rna, Rmnd1 rna, 2810008D09Rik rna, Wdr77 rna, Slc35c2 rna, Tlk2 rna, Pdcd6 rna, Irf3 rna, Rgl2 rna, Rrnad1 rna, Clk1 rna, BC005624 rna, Zcchc17 rna, Fermt3 rna, Dync1li1 rna, Ing4 rna, Ace rna, Mettl22 rna, Tef rna, Dnaja3 rna, Pafah1b3 rna, Pdcd11 rna, Atp2a1 rna, Sall1 rna, Ctsa rna, Atg4d rna, Rbm6 rna, Slc25a12 rna, Psmb7 rna, Dctn2 rna, Ino80 rna, Chtop rna, Fbxl3 rna, Bmi1 rna, Csnk1d rna, Arl1 rna, Clcn4-2 rna, Tuba3a rna, Oxct1 rna, Trim25 rna, Tbc1d23 rna, Pnp rna, Mbtd1 rna, Trim11 rna, Akt3 rna, Kif1c rna, Prpsap1 rna, Smap2 rna, Larp1 rna, Olfr456 rna, Supt4h1 rna, Spata2 rna, Uhrf1bp1l rna, Sae1 rna). rna immunoprecipitation, B cell, spleen, PMID 23553835